MNXR136002: Tetradecenoate transport via facilitated irreversible diffusion (extracellular to periplasm)

Reaction: tetradecenoic acid (MNXM83847) [side 1] = tetradecenoic acid (MNXM83847) [side 2]
Mass and charge balanced. Transport between compartments.

The same reaction in each source database:
- ModelSEED rxn09332 (Tetradecenoate transport via facilitated irreversible diffusion (extracellular to periplasm); TTDCEAtexi; Tetradecenoate transport via facilitated irreversible diffusion; fatty acid transport): tetradecenoate [inside] = tetradecenoate [outside]
- ModelSEED rxn09850 (fatty acid peroxisomal transport; FA141tp; Tetradecenoate transport via facilitated irreversible diffusion; fatty acid transport): tetradecenoate [inside] = tetradecenoate [outside]
